GALR3
Type: protein
Organism: Homo sapiens
Identifier: O60755
Protein name: Galanin receptor type 3

Targets:
GALR3 up-regulates the activity of GNA14 by binding. PMID 31160049
GALR3 up-regulates the activity of GNAI1 by binding. PMID 31160049
GALR3 up-regulates the activity of GNAI3 by binding. PMID 31160049
GALR3 up-regulates the activity of GNAO1 by binding. PMID 31160049, PMID 37742189
GALR3 up-regulates the activity of GNAZ by binding. PMID 31160049